Organism: Salmonella typhi

Member: UDP-glucose 4-epimerase, gene galE (STY0809), UniProt Q56093, EC 5.1.3.2
  UDP-alpha-D-glucose = UDP-alpha-D-galactose [RHEA:22168]
  Cofactors: NAD(+)
Member: Galactokinase, gene galK (STY0807), UniProt Q8Z8B0, EC 2.7.1.6
  alpha-D-galactose + ATP = alpha-D-galactose 1-phosphate + ADP + H(+) [RHEA:13553]
  Location: Cytoplasm
  Evidence for the pathway: by sequence model

Pathway: galactose metabolism (carbohydrate metabolism) in Salmonella typhi.
